MIR298 (Homo sapiens): relations recorded in Comparative Toxicogenomics Database

MIR298 is affected by benzo[a]pyrene [PMID 27901495]; manganese(II) chloride [PMID 28986288]; sodium arsenite [PMID 28972549].